# cdm-RanGTP complex
Organism: Drosophila melanogaster
Complex Portal accession: CPX-3170
Also called: Cadmus-RanGTP complex; Cdm-RanGTP complex; Imp13-RanGTP complex; Importin13-RanGTP complex
Assembly: Heterodimer

A protein complex that has a role in the transport of proteins and RNAs in and out of the nucleus. Complex forms in the nucleus upon Ran-GTP binding to the cdm component of the nuclear import complex cdm-mago-Y14 (CPX-3171) and causes release of mago-Y14 (mago-tsu) (CPX-3100) for another round of messenger ribonucleoprotein (mRNP) incorporation. cdm translocates back into the cytosol for another round of cdm-mago-Y14 complex formation. The mago-Y14 heterodimer shuttles between the nucleus, where it is loaded onto specific mRNAs, and the cytoplasm and functions in translational regulation.

Properties: cdm is an all alpha-helical protein consisting of 20 consecutive helical motifs (IPR016024) which pack into a toroid. RanGTP has a compact core domain with a Ras-like fold (IPR002041) featuring two switch regions that interact with the bound GTP, and also with two distinct surfaces of cdm. Switch I binds the C-terminal portion of cdm at HEAT motifs 16-19 via polar and electrostatic contacts. Switch II contacts the N-terminal portion of cdm at HEAT 1-3 through hydrophobic and electrostatic contacts. MW = 127 kDa

Gene Ontology: nucleus (GO:0005634); positive regulation of protein complex disassembly (GO:0043243); NLS-dependent protein nuclear import complex (GO:0042564); nuclear export signal receptor activity (GO:0005049); nuclear export (GO:0051168)

Components:
GTP (CHEBI:15996), 1 copy
cdm (UniProt Q9VEC5), 1 copy
Ran (GTP-binding nuclear protein Ran, UniProt Q9VZ23), 1 copy

Ligands: magnesium ion (Mg2+, CHEBI:18420)
Evidence: biological system reconstruction evidence based on inference from background scientific knowledge used in manual assertion (ECO:0005547)
References: PMID 17287812